Glycerol kinase (GK, UniProt P32189)

Organism: Homo sapiens
EC: 2.7.1.30

Reactions catalysed:
Glycerol + Adenosine triphosphate => Glycerol 3-phosphate + Adenosine diphosphate

Function:
Key enzyme in the regulation of glycerol uptake and metabolism.